Category: Reticuloendotheliosis, familial, with eosinophilia
Organism: Homo sapiens
Source: DisGeNet, disease

Members (3):
1. DCLRE1C, RAG1, RAG2